MNXR182798: TrnRxn_cpd30693

Reaction: 3-[[1,3-dihydroxy-2-(hydroxymethyl)propan-2-yl]amino]propane-1-sulfonic acid (MNXM483466) [side 1] = 3-[[1,3-dihydroxy-2-(hydroxymethyl)propan-2-yl]amino]propane-1-sulfonic acid (MNXM483466) [side 2]
Mass and charge balanced. Transport between compartments.
Compounds:
- 3-[[1,3-dihydroxy-2-(hydroxymethyl)propan-2-yl]amino]propane-1-sulfonic acid (MNXM483466; seedM:cpd30693)

The same reaction in each source database:
- ModelSEED rxn39194 (TrnRxn_cpd30693): 3-[[1,3-dihydroxy-2-(hydroxymethyl)propan-2-yl]amino]propane-1-sulfonic acid [inside] = 3-[[1,3-dihydroxy-2-(hydroxymethyl)propan-2-yl]amino]propane-1-sulfonic acid [outside]
